cellular response to reactive oxygen species (GO:0034614) (partial)
Organism: Schizosaccharomyces pombe
Type: Gene Ontology causal activity model
Gene products: gpx1, mxr1, srx1, tpx1, trr1, trx1, txl1

Steps, upstream to downstream:
1. protein-disulfide reductase activity, enabled by trx1 [direct assay, mutant phenotype: PMID 11267679, PMID 17409354]
   occurs in: cytosol [PMID 16823372]
   part of: cellular response to reactive oxygen species [PMID 12020831]
   provides input for step 3 (trr1 thioredoxin-disulfide reductase (NADPH) activity) [direct assay, mutant phenotype: PMID 11267679, PMID 17409354]; step 2 (mxr1 peptide-methionine (S)-S-oxide reductase activity) [direct assay, mutant phenotype: PMID 11267679, PMID 17409354]; step 6 (tpx1 thioredoxin-dependent peroxiredoxin activity) [direct assay, mutant phenotype: PMID 11267679, PMID 17409354]
2. peptide-methionine (S)-S-oxide reductase activity, enabled by mxr1 [evidence: GO_REF:0000116]
   occurs in: cytosol [PMID 16823372]
   part of: protein repair [GO_REF:0000050]
3. thioredoxin-disulfide reductase (NADPH) activity, enabled by trr1 [evidence: GO_REF:0000116]
   occurs in: cytosol [GO_REF:0000033, PMID 16823372]
   part of: removal of superoxide radicals [GO_REF:0000002]
4. thioredoxin-dependent peroxiredoxin activity, enabled by gpx1 [direct assay, evidence, experimental: GO_REF:0000003, GO_REF:0000116, PMID 18162174, PMID 20356456]
   input: peroxol (located in cytosol) [GO_REF:0000003, GO_REF:0000116, PMID 18162174, PMID 20356456]
   occurs in: cytosol [PMID 16823372, PMID 18162174]
   part of: cellular detoxification of hydrogen peroxide [PMID 18162174]
5. sulfiredoxin activity, enabled by srx1 [direct assay, evidence: GO_REF:0000116, PMID 15824112]
   occurs in: cytosol [GO_REF:0000033, PMID 16823372]
   part of: cellular oxidant detoxification [GO_REF:0000108]
   directly positively regulates (+) step 6 (tpx1 thioredoxin-dependent peroxiredoxin activity) [direct assay: PMID 15824112]
6. thioredoxin-dependent peroxiredoxin activity, enabled by tpx1 [mutant phenotype: PMID 24268782]
   input: hydrogen peroxide (located in cytosol) [PMID 24268782]
   occurs in: cytosol [GO_REF:0000033, PMID 16823372]
   part of: cellular detoxification of hydrogen peroxide [PMID 24521463]
   directly negatively regulates (-) step 7 (txl1 protein-disulfide reductase activity) [mutant phenotype: PMID 24268782]
7. protein-disulfide reductase activity, enabled by txl1 [direct assay: PMID 17476701]
   occurs in: cytosol [GO_REF:0000033]